2,2',3,3',4,4',5,5',6-nonabromodiphenyl ether
Homo sapiens, Comparative Toxicogenomics Database, MeSH C512044

Interactions in context:
- [Industrial Waste results in increased abundance of 2,2',3,3',4,4',5,5',6-nonabromodiphenyl ether] which results in decreased expression of THRA mRNA (PMID 31454572)

Effects on cell and tissue processes:
- 2,2',3,3',4,4',5,5',6-nonabromodiphenyl ether affects hormone metabolic process, in Serum (PMID 23333513)
